EC 3.4.22.27: cathepsin S (BRENDA) (part 8 of 19)
Reaction: similar to cathepsin L, but with much less activity on Z-Phe-Arg-/-NHMec, and additional information activity on the Z-Val-Val-Arg-/- compound

Inhibitors (-) (continued):
- morpholinurea-leucine-homophenylalanine-vinyl sulfone-phenyl (irreversible inhibitor); Rattus norvegicus [Clark 2009]
- morpholinurea-leucinehomophenylalanine-vinyl phenyl sulfone (irreversible CatS inhibitor); Rattus norvegicus [Clark 2007]
- N,N-dimethyl-2-([5-[5-(methylsulfonyl)-1-[3-[4-(2-oxopyrrolidin-1-yl)piperidin-1-yl]propyl]-4,5,6,7-tetrahydro-1H-pyrazolo[4,3-c]pyridin-3-yl]-2-(trifluoromethyl)phenyl]sulfanyl)acetamide; Homo sapiens [Wiener 2010b]
- N-(1-cyanocyclopropyl)-3-(methylsulfinyl)-N2-[(1S)-2,2,2-trifluoro-1-(4-fluorophenyl)ethyl]-L-alaninamide; Homo sapiens [Wiener 2010c]
- N-(1-cyanocyclopropyl)-3-(methylsulfonyl)-N2-[(1S)-2,2,2-trifluoro-1-(4'-fluorobiphenyl-4-yl)ethyl]-L-alaninamide; Homo sapiens [Wiener 2010c]
- N-(1-cyanocyclopropyl)-3-(methylsulfonyl)-N2-[(1S)-2,2,2-trifluoro-1-(4-fluorophenyl)ethyl]-L-alaninamide; Homo sapiens [Wiener 2010c]
- N-(1-cyanocyclopropyl)-3-(methylsulfonyl)-N2-[(1S)-2,2,2-trifluoro-1-phenylethyl]-L-alaninamide; Homo sapiens [Wiener 2010c]
- N-(1-cyanocyclopropyl)-3-[(3,4-dichlorophenyl)sulfonyl]-N2-[(1S)-2,2,2-trifluoro-1-(4-fluorophenyl)ethyl]-L-alaninamide; Homo sapiens [Wiener 2010c]
- N-(1-cyanocyclopropyl)-3-[(4-fluorobenzyl)sulfonyl]-N2-[(1S)-2,2,2-trifluoro-1-phenylethyl]-L-alaninamide; Homo sapiens [Wiener 2010c]
- N-(1-cyanocyclopropyl)-3-[(4-fluorophenyl)sulfonyl]-N2-[(1S)-2,2,2-trifluoro-1-(4-fluorophenyl)ethyl]-L-alaninamide; Homo sapiens [Wiener 2010c]
- N-(1-cyanocyclopropyl)-3-[[2-(4-fluorophenyl)propan-2-yl]sulfonyl]-N2-[(1S)-2,2,2-trifluoro-1-(4-fluorophenyl)ethyl]-L-alaninamide; Homo sapiens [Wiener 2010c]
- N-(1-cyanocyclopropyl)-N2-[(1S)-2,2,2-trifluoro-1-[4'-(methylsulfonyl)biphenyl-4-yl]ethyl]-L-leucinamide; Homo sapiens [Wiener 2010c]
- N-(4-[[2-cyano-7-(2-cyclohexylethyl)-7H-pyrrolo[2,3-d]pyrimidin-6-yl]methoxy]phenyl)acetamide; Homo sapiens [Wiener 2010c]
- N-(4-[[2-cyano-7-(2-cyclohexylethyl)-7H-pyrrolo[2,3-d]pyrimidine-6-yl]methoxy]phenyl)acetamide (pyrrolopyrimidine inhibitor by modification of the P3 moieties); Homo sapiens [Irie 2008a]
- N-(4-[[2-cyano-7-(2-cyclohexylethyl)-7H-pyrrolo[2,3-d]pyrimidine-6-yl]methoxy]phenyl)propanamide (pyrrolopyrimidine inhibitor by modification of the P3 moieties); Homo sapiens [Irie 2008a]
- N-(4-benzyl-1-methylpiperidin-4-yl)-2-cyano-4-[(spiro[2.5]oct-6-ylmethyl)amino]pyrimidine-5-carboxamide; Homo sapiens [Irie 2008b]
- N-(4-chlorobenzyl)-1-[4-[(2-chloro-5-[5-(methylsulfonyl)-1-[3-(morpholin-4-yl)propyl]-4,5,6,7-tetrahydro-1H-pyrazolo[4,3-c]pyridin-3-yl]phenyl)ethynyl]phenyl]methanamine; Homo sapiens [Ameriks 2009b]
- N-(4-cyano-1-phenyl-1H-pyrazol-5-yl)-2-[(4-ethyl-5-thiophen-2-yl-4H-1,2,4-triazol-3-yl)sulfanyl]acetamide; Homo sapiens [Markt 2008]
- N-(cyanomethyl)-2-[3-(1H-indol-5-yl)phenyl]-4-methylpentanamide (IC50: 922 nM); Homo sapiens [Robichaud 2003]
- N-(cyanomethyl)-2-[3-(1H-indol-6-yl)phenyl]-4-methylpentanamide (IC50: 1257 nM); Homo sapiens [Robichaud 2003]
- N-(cyanomethyl)-2-[4'-(4-methylpiperazin-1-yl)-1,1'-biphenyl-3-yl]-3-phenylpropanamide (IC50 above 0.01 mM); Homo sapiens [Robichaud 2003]
- N-(cyanomethyl)-2-[4'-(4-methylpiperazin-1-yl)-1,1'-biphenyl-3-yl]acetamide (IC50 above 0.01 mM); Homo sapiens [Robichaud 2003]
- N-(cyanomethyl)-3-cyclobutyl-2-[4'-(4-methylpiperazin-1-yl)-1,1'-biphenyl-3-yl]propanamide (IC50: 2310 nM); Homo sapiens [Robichaud 2003]
- N-(cyanomethyl)-3-cyclopropyl-2-[4'-(4-methylpiperazin-1-yl)-1,1'-biphenyl-3-yl]propanamide (IC50: 6597 nM); Homo sapiens [Robichaud 2003]
- N-(cyanomethyl)-4-methyl-2-(2-phenyl-1,3-thiazol-4-yl)pentanamide (IC50 above 0.01 mM); Homo sapiens [Robichaud 2003]
- N-(cyanomethyl)-4-methyl-2-(3'-piperazin-1-yl-1,1'-biphenyl-3-yl)pentanamide methanesulfonate (IC50 above 0.01 mM); Homo sapiens [Robichaud 2003]
- N-(cyanomethyl)-4-methyl-2-(3-pyridin-3-ylphenyl)-pentanamide (IC50 above 0.01 nM); Homo sapiens [Robichaud 2003]
- N-(cyanomethyl)-4-methyl-2-(3-pyridin-4-ylphenyl)-pentanamide trifluoroacetate (IC50: 1748 nM); Homo sapiens [Robichaud 2003]
- N-(cyanomethyl)-4-methyl-2-(3-pyrimidin-5-ylphenyl)pentanamide (IC50 above 0.01 mM); Homo sapiens [Robichaud 2003]
- N-(cyanomethyl)-4-methyl-2-(5-phenylpyridin-3-yl)-pentanamide trifluoroacetate (IC50 above 0.01 mM); Homo sapiens [Robichaud 2003]
- N-(cyanomethyl)-4-methyl-2-[2'-(1-piperazinyl)[1,1'-biphenyl]-3-yl]pentanamide (IC50: 521 nM); Homo sapiens [Robichaud 2003]
- N-(cyanomethyl)-4-methyl-2-[2'-(4-morpholinyl)[1,1'-biphenyl]-3-yl]pentanamide (IC50: 3368 nM); Homo sapiens [Robichaud 2003]
- N-(cyanomethyl)-4-methyl-2-[3'-(4-morpholinyl)[1,1'-biphenyl]-3-yl]pentanamide (IC50 above 0.01 mM); Homo sapiens [Robichaud 2003]
- N-(cyanomethyl)-4-methyl-2-[4'-(1,2,3,6-tetrahydro-4-pyridinyl)[1,1'-biphenyl]-3-yl]pentanamide (IC50: 652 nM); Homo sapiens [Robichaud 2003]
- N-(cyanomethyl)-4-methyl-2-[4'-(1-piperazinyl)[1,1'-biphenyl]-3-yl]pentanamide (IC50: 1245 nM); Homo sapiens [Robichaud 2003]
- N-(cyanomethyl)-4-methyl-2-[4'-(4-methyl-1-piperazinyl)[1,1'-biphenyl]-3-yl]pentanamide (IC50: 1695 nM); Homo sapiens [Robichaud 2003]
- N-(cyanomethyl)-4-methyl-2-[4'-(4-morpholinyl)[1,1'-biphenyl]-3-yl]pentanamide (IC50: 9422 nM); Homo sapiens [Robichaud 2003]
- N-(cyanomethyl)-4-methyl-2-[4'-(4-piperidinyl)[1,1'-biphenyl]-3-yl]pentanamide (IC50: 1421 nM); Homo sapiens [Robichaud 2003]
- N-(cyanomethyl)-4-methyl-2-[4'-(methylsulfonyl)-1,1'-biphenyl-3-yl]pentanamide (IC50: 6623 nM); Homo sapiens [Robichaud 2003]
- N-(trans-epoxysuccinyl)-L-leucine 4-guanidinobutylamide; Heterodera avenae [Thakur 2014]
- N-[(1E,3S)-5-phenyl-1-(phenylsulfonyl)pent-1-en-3-yl]-L-norvalinamide; Homo sapiens [Li 2009]
- N-[(1R)-1-([2-[(1,3-benzoxazol-2-ylsulfanyl)acetyl]hydrazino]carbonyl)propyl]-2-[(phenylcarbonyl)amino]benzamide; Homo sapiens [Markt 2008]
- N-[(1R)-1-benzyl-2-pyrrolidin-1-ylethyl]-2-cyano-4-[(spiro[2.5]oct-6-ylmethyl)amino]pyrimidine-5-carboxamide; Homo sapiens [Irie 2008b]
- N-[(1R)-1-benzyl-2-pyrrolidin-1-ylpropyl]-2-cyano-4-[(spiro[2.5]oct-6-ylmethyl)amino]pyrimidine-5-carboxamide; Homo sapiens [Irie 2008b]
- N-[(1S)-1-(1H-indol-2-ylmethyl)-2-([2-[(4-methoxyphenyl)amino]ethyl]amino)-2-oxoethyl]-3-methylbenzamide (IC50: 29 nM); Homo sapiens [Liu 2005]
- N-[(1S)-1-(biphenyl-4-ylmethyl)-2-([2-[(4-methoxyphenyl)amino]ethyl]amino)-2-oxoethyl]-3-methylbenzamide (IC50: 34 nM); Homo sapiens [Liu 2005]
- N-[(1S)-1-(cyclohexylmethyl)-2-([2-[(4-methoxyphenyl)amino]ethyl]amino)-2-oxoethyl]-3-methylbenzamide (IC50: 62 nM); Homo sapiens [Liu 2005]
- N-[(1S)-1-(cyclohexylmethyl)-2-[[(1S)-1-methyl-2-[[4-(trifluoromethoxy)phenyl]amino]ethyl]amino]-2-oxoethyl]morpholine-4-carboxamide; Rattus norvegicus [Tully 2006c]
- N-[(1S)-1-(cyclohexylmethyl)-2-[[(1S)-1-methyl-2-[[4-(trifluoromethoxy)phenyl]amino]ethyl]amino]-2-oxoethyl]morpholine-4-carboxamide (IC50: 11 nM); Homo sapiens [Tully 2006a]
- N-[(1S)-1-(cyclohexylmethyl)-2-[[(1S)-1-methyl-2-[[4-(trifluoromethoxy)phenyl]amino]ethyl]amino]-2-oxoethyl]tetrahydro-2H-pyran-4-carboxamide; Rattus norvegicus [Tully 2006c]
- N-[(1S)-1-(cyclohexylmethyl)-2-[[(1S)-1-methyl-2-[[4-(trifluoromethoxy)phenyl]amino]ethyl]amino]-2-oxoethyl]tetrahydro-2H-pyran-4-carboxamide (IC50: 12 nM); Homo sapiens [Tully 2006a]
- N-[(1S)-1-(cyclohexylmethyl)-2-[[(1S)-1-methyl-2-[[4-(trifluoromethoxy)phenyl]amino]ethyl]amino]-2-oxoethyl]tetrahydrofuran-3-carboxamide; Rattus norvegicus [Tully 2006c]
- N-[(1S)-1-(cyclohexylmethyl)-2-[[(1S)-1-methyl-2-[[4-(trifluoromethoxy)phenyl]amino]ethyl]amino]-2-oxoethyl]tetrahydrofuran-3-carboxamide (IC50: 21 nM); Homo sapiens [Tully 2006a]
- N-[(1S)-1-(cyclohexylmethyl)-2-[[(1S)-2-(5-fluoro-2,2-dimethyl-2,3-dihydro-1H-indol-1-yl)-1-methylethyl]amino]-2-oxoethyl]morpholine-4-carboxamide; Rattus norvegicus [Tully 2006c]
- N-[(1S)-1-(cyclohexylmethyl)-2-[[(1S)-2-(5-fluoro-2,3-dihydro-1H-indol-1-yl)-1-methylethyl]amino]-2-oxoethyl]morpholine-4-carboxamide; Rattus norvegicus [Tully 2006c]
- N-[(1S)-1-(cyclohexylmethyl)-2-[[(1S)-2-(5-fluoro-3,3-dimethyl-2,3-dihydro-1H-indol-1-yl)-1-methylethyl]amino]-2-oxoethyl]morpholine-4-carboxamide; Rattus norvegicus [Tully 2006c]
- N-[(1S)-1-(cyclohexylmethyl)-2-oxo-2-[(2-[[4-(trifluoromethoxy)phenyl]amino]ethyl)amino]ethyl]-1-benzofuran-2-carboxamide; Rattus norvegicus [Tully 2006c]
- N-[(1S)-1-(cyclohexylmethyl)-2-oxo-2-[(2-[[4-(trifluoromethoxy)phenyl]amino]ethyl)amino]ethyl]-1-benzofuran-2-carboxamide (IC50: 17 nM); Homo sapiens [Tully 2006a]
- N-[(1S)-1-(cyclohexylmethyl)-2-oxo-2-[(2-[[4-(trifluoromethoxy)phenyl]amino]ethyl)amino]ethyl]-5-(3-fluorophenyl)furan-2-carboxamide; Rattus norvegicus [Tully 2006c]
- N-[(1S)-1-(cyclohexylmethyl)-2-oxo-2-[(2-[[4-(trifluoromethoxy)phenyl]amino]ethyl)amino]ethyl]-5-(3-fluorophenyl)furan-2-carboxamide (IC50: 34 nM); Homo sapiens [Tully 2006a]
- N-[(1S)-1-(cyclohexylmethyl)-2-oxo-2-[(2-[[4-(trifluoromethoxy)phenyl]amino]ethyl)amino]ethyl]-5-[3-(trifluoromethyl)phenyl]furan-2-carboxamide; Rattus norvegicus [Tully 2006c]
- N-[(1S)-1-(cyclohexylmethyl)-2-oxo-2-[(2-[[4-(trifluoromethoxy)phenyl]amino]ethyl)amino]ethyl]-5-[3-(trifluoromethyl)phenyl]furan-2-carboxamide (IC50: 11 nM); Homo sapiens [Tully 2006a]
- N-[(1S)-1-(cyclohexylmethyl)-2-oxo-2-[(2-[[4-(trifluoromethoxy)phenyl]amino]ethyl)amino]ethyl]furan-2-carboxamide; Rattus norvegicus [Tully 2006c]
- N-[(1S)-1-(cyclohexylmethyl)-2-oxo-2-[(2-[[4-(trifluoromethoxy)phenyl]amino]ethyl)amino]ethyl]furan-2-carboxamide (IC50: 47 nM); Homo sapiens [Tully 2006a]
- N-[(1S)-1-(cyclohexylmethyl)-2-oxo-2-[(2-[[4-(trifluoromethoxy)phenyl]amino]ethyl)amino]ethyl]furan-3-carboxamide; Rattus norvegicus [Tully 2006c]
- N-[(1S)-1-(cyclohexylmethyl)-2-oxo-2-[(2-[[4-(trifluoromethoxy)phenyl]amino]ethyl)amino]ethyl]furan-3-carboxamide (IC50: 6 nM); Homo sapiens [Tully 2006a]
- N-[(1S)-1-(cyclohexylmethyl)-2-oxo-2-[(2-[[4-(trifluoromethoxy)phenyl]amino]ethyl)amino]ethyl]morpholine-4-carboxamide; Rattus norvegicus [Tully 2006c]
- N-[(1S)-1-(cyclohexylmethyl)-2-oxo-2-[(2-[[4-(trifluoromethoxy)phenyl]amino]ethyl)amino]ethyl]tetrahydrofuran-3-carboxamide; Rattus norvegicus [Tully 2006c]
- N-[(1S)-1-(cyclohexylmethyl)-2-oxo-2-[(2-[[4-(trifluoromethoxy)phenyl]amino]ethyl)amino]ethyl]tetrahydrofuran-3-carboxamide (IC50: 213 nM); Homo sapiens [Tully 2006a]
- N-[(1S)-1-(cyclohexylmethyl)-2-oxo-2-[[(1S)-1-([[4-(trifluoromethoxy)phenyl]amino]methyl)propyl]amino]ethyl]morpholine-4-carboxamide; Rattus norvegicus [Tully 2006c]
- N-[(1S)-1-(cyclopentylmethyl)-2-[[(1S)-1-methyl-2-[[4-(trifluoromethoxy)phenyl]amino]ethyl]amino]-2-oxoethyl]morpholine-4-carboxamide; Rattus norvegicus [Tully 2006c]
- N-[(1S)-1-(furan-2-ylmethyl)-2-([2-[(4-methoxyphenyl)amino]ethyl]amino)-2-oxoethyl]-3-methylbenzamide (IC50: 0.020 mM); Homo sapiens [Liu 2005]
- N-[(1S)-1-[1-[(1S)-1-cyanopentyl]-1H-1,2,3-triazol-4-yl]-1,2-dimethylpropyl]benzamide; Homo sapiens [Patterson 2006]
- N-[(1S)-1-[1-[(1S)-1-cyanopentyl]-1H-1,2,3-triazol-4-yl]-1,2-dimethylpropyl]thiophene-3-carboxamide; Homo sapiens [Patterson 2006]
- N-[(1S)-1-[1-[(1S)-1-cyanopentyl]-1H-1,2,3-triazol-4-yl]-1-(4-methylcyclohexyl)ethyl]thiophene-3-carboxamide; Homo sapiens [Patterson 2006]
- N-[(1S)-1-[1-[(1S)-1-cyanopentyl]-1H-1,2,3-triazol-4-yl]-1-(trans-4-methylcyclohexyl)ethyl]thiophene-3-carboxamide; Homo sapiens [Wiener 2010c]
- N-[(1S)-1-[1-[(1S)-1-cyanopentyl]-1H-1,2,3-triazol-4-yl]-1-cyclohexylethyl]benzamide; Homo sapiens [Patterson 2006]
- N-[(1S)-1-[1-[(1S)-1-cyanopentyl]-1H-1,2,3-triazol-4-yl]-1-cyclohexylethyl]thiophene-3-carboxamide; Homo sapiens [Patterson 2006, Wiener 2010c]
- N-[(1S)-1-benzyl-2-pyrrolidin-1-ylethyl]-2-cyano-4-[(spiro[2.5]oct-6-ylmethyl)amino]pyrimidine-5-carboxamide; Homo sapiens [Irie 2008b]
- N-[(1S)-1-cyclohexyl-2-([2-[(4-methoxyphenyl)amino]ethyl]amino)-2-oxoethyl]-3-methylbenzamide (IC50: 23 nM); Homo sapiens [Liu 2005]
- N-[(1S)-2-([2-[(4-methoxyphenyl)amino]ethyl]amino)-1-(naphthalen-2-ylmethyl)-2-oxoethyl]-3-methylbenzamide (IC50: 16 nM); Homo sapiens [Liu 2005]
- N-[(1S)-2-([2-[(4-methoxyphenyl)amino]ethyl]amino)-2-oxo-1-(1,3-thiazol-5-ylmethyl)ethyl]-3-methylbenzamide (IC50: 0.065 mM); Homo sapiens [Liu 2005]
- N-[(1S)-2-([2-[(4-methoxyphenyl)amino]ethyl]amino)-2-oxo-1-(pyridin-3-ylmethyl)ethyl]-3-methylbenzamide (IC50: 3707 nM); Homo sapiens [Liu 2005]
- N-[(1S)-2-([2-[(4-methoxyphenyl)amino]ethyl]amino)-2-oxo-1-(pyridin-4-ylmethyl)ethyl]-3-methylbenzamide (IC50: 6769 nM); Homo sapiens [Liu 2005]
- N-[(1S)-2-([2-[(4-methoxyphenyl)amino]ethyl]amino)-2-oxo-1-phenylethyl]-3-methylbenzamide (IC50: 285 nM); Homo sapiens [Liu 2005]
- N-[(1S)-2-[[(1S)-1-methyl-2-[[4-(trifluoromethoxy)phenyl]amino]ethyl]amino]-2-oxo-1-[(2-phenylethyl)sulfanyl]ethyl]morpholine-4-carboxamide; Rattus norvegicus [Tully 2006c]
- N-[(1S)-2-[[(1S)-1-methyl-2-[[4-(trifluoromethoxy)phenyl]amino]ethyl]amino]-2-oxo-1-[(2-phenylethyl)sulfonyl]ethyl]morpholine-4-carboxamide; Rattus norvegicus [Tully 2006c]
- N-[(1S)-3-cyclohexyl-1-([2-[(4-methoxyphenyl)amino]ethyl]carbamoyl)propyl]-3-methylbenzamide (IC50: 38 nM); Homo sapiens [Liu 2005]
- N-[(1S)-3-methyl-1-(((4S)-3-oxo-1-[(3-pyridin-2-ylphenyl)acetyl]azepan-4-yl)carbamoyl)butyl]-5-(2-morpholin-4-ylethoxy)-1-benzofuran-2-carboxamide; Homo sapiens [Marquis 2001]
- N-[(2S)-1-([4-cyano-1-[3-(morpholin-4-yl)propyl]piperidin-4-yl]amino)-5,5-dimethyl-1-oxoheptan-2-yl]morpholine-4-carboxamide; Homo sapiens [Lorenz 2010]
- N-[(2S)-1-[[(1R)-2-(benzyloxy)-1-cyanoethyl]amino]-3-cyclohexyl-1-oxopropan-2-yl]morpholine-4-carboxamide; Homo sapiens [Chen 2010]
- N-[(2S)-2-[1-[(1S)-1-cyanopentyl]-1H-1,2,3-triazol-4-yl]-3-methylbutan-2-yl]thiophene-3-carboxamide; Homo sapiens [Wiener 2010c]
- N-[(2S)-3-cyclohexyl-1-([2-[(4-methoxyphenyl)amino]ethyl]amino)-1-oxopropan-2-yl]-5-[3-(trifluoromethyl)phenyl]furan-2-carboxamide; Homo sapiens [Wiener 2010c]
- N-[(2S)-3-cyclohexyl-1-[[(2S)-1-(5-fluoro-3,3-dimethyl-2,3-dihydro-1H-indol-1-yl)propan-2-yl]amino]-1-oxopropan-2-yl]morpholine-4-carboxamide; Homo sapiens [Wiener 2010c]
- N-[(2S)-3-methyl-2-[1-[(2S)-1-oxohexan-2-yl]-1H-1,2,3-triazol-4-yl]butan-2-yl]thiophene-3-carboxamide; Homo sapiens [Wiener 2010c]
- N-[(3S)-4-benzyloxy-(2S)-4-methyl-[[[2-[(9-oxo-9H-1-fluorenyl)carbonyl]amino]propaneyl]amino]-1,2-dioxobutyl]glycine ethyl ester; Homo sapiens [Chen 2010]
- N-[(3S)-4-benzyloxy-3-[[[(2S)-2-[(3-[(tert-butoxycarbonyl)amino]-4-chlorobenzoyl amino)]cyclohexyl-L-alanyl]carbonyl]amino]-1,2-dioxobutyl]glycine ester; Homo sapiens [Chen 2010]
- N-[(3S)-4-benzyloxy-3-[[[(2S)-2-[(3-amino-4-chlorobenzoyl)amino]cyclohexyl-L-alanyl]carbonyl]amino]-1,2-dioxobutyl]glycine ethyl ester; Homo sapiens [Chen 2010]
- N-[(3S)-4-benzyloxy-3-[[[1-[(4-morpholinylcarbonyl)-amino]cyclohexyl-L-alanyl]carbonyl]amino]-1,2-dioxobutyl]glycine ethyl ester; Homo sapiens [Chen 2010]
- N-[(3S)-4-benzyloxy-3-[[[2-[((1-methylcyclopropyl)carbonyl)amino]cyclohexyl-L-alanyl]carbonyl]amino]-1,2-dioxobutyl]glycine ethyl ester; Homo sapiens [Chen 2010]
- N-[(3S)-4-benzyloxy-3-[[[2-[((2,2-dimethyl-4-oxo-3,4-dihydro-2H-6-pyranyl)carbonyl)amino]cyclohexyl-L-alanyl]carbonyl]amino]-1,2-dioxobutyl]glycine ethyl ester; Homo sapiens [Chen 2010]
- N-[(3S)-4-benzyloxy-3-[[[2-[((5-nitro-2-thienyl)carbonyl)amino]cyclo-hexyl-L-alanyl]carbonyl]amino]-1,2-dioxobutyl]glycine ethyl ester; Homo sapiens [Chen 2010]
- N-[(3S)-4-benzyloxy-3-[[[2-[((E)-3-(2,5-dimethoxyphenyl)-2-propenoyl)amino]cyclohexyl-L-alanyl]carbonyl]amino]-1,2-dioxobutyl]glycine ethyl ester; Homo sapiens [Chen 2010]
- N-[(3S)-4-benzyloxy-3-[[[2-[(2,3-dioxo-3-(2-thienyl)propanoyl)amino]cyclohexyl-L-alanyl]carbonyl]amino]-1,2-dioxobutyl]glycine ethyl ester; Homo sapiens [Chen 2010]
- N-[(3S)-4-benzyloxy-3-[[[2-[(2-(2-thienyl)acetyl)amino]cyclohexyl-L-alanyl]carbonyl]amino]-1,2-dioxobutyl]glycine ethyl ester; Homo sapiens [Chen 2010]
- N-[(3S)-4-benzyloxy-3-[[[2-[(2-chloro-5-(methylsulfanyl)benzoyl)amino]cyclohexyl-L-alanyl]carbonyl]amino]-1,2-dioxobutyl]glycine ethyl ester; Homo sapiens [Chen 2010]
- N-[(3S)-4-benzyloxy-3-[[[2-[(3-nitrobenzoyl)amino]cyclohexyl-L-alanyl]carbonyl]amino]-1,2-dioxobutyl]glycine ethyl ester; Homo sapiens [Chen 2010]
- N-[(3S)-4-benzyloxy-3-[[[2-[(4-chloro-3-nitrobenzoyl)amino]cyclohexyl-L-alanyl]carbonyl]amino]-1,2-dioxobutyl]glycine ethyl ester; Homo sapiens [Chen 2010]
- N-[(3S)-4-benzyloxy-3-[[[2-[(4-methoxybenzoyl)amino]cyclohexyl-L-alanyl]carbonyl]amino]-1,2-dioxobutyl]glycine ethyl ester; Homo sapiens [Chen 2010]
- N-[(3S)-4-benzyloxy-3-[[[2-[(5-chloro-2-nitrobenzoyl)amino]cyclohexyl-L-alanyl]carbonyl]amino]-1,2-dioxobutyl]glycine ethyl ester; Homo sapiens [Chen 2010]
- N-[(3S)-4-benzyloxy-3-[[[2-[(5-methoxy-2-nitrobenzoyl)amino]cyclohexyl-L-alanyl]carbonyl]amino]-1,2-dioxobutyl]glycine ethyl ester; Homo sapiens [Chen 2010]
- N-[2-(1-methylethyl)phenyl]-Na-(phenoxycarbonyl)-L-tryptophanamide; Homo sapiens [Markt 2008]
- N-[2-(5-fluoro-2,3-dihydro-1H-indol-1-yl)ethyl]-N2-(3-methylbenzoyl)-L-leucinamide; Homo sapiens [Wiener 2010c]
- N-[2-([5-[1-[2-hydroxy-3-[4-(2-oxopyrrolidin-1-yl)piperidin-1-yl]propyl]-5-(methylsulfonyl)-4,5,6,7-tetrahydro-1H-pyrazolo[4,3-c]pyridin-3-yl]-2-(trifluoromethyl)phenyl]sulfanyl)ethyl]-2-phenylacetamide; Homo sapiens [Lee-Dutra 2010, Wiener 2010b]
- N-[2-([5-[1-[2-hydroxy-3-[4-(2-oxopyrrolidin-1-yl)piperidin-1-yl]propyl]-5-(methylsulfonyl)-4,5,6,7-tetrahydro-1H-pyrazolo[4,3-c]pyridin-3-yl]-2-(trifluoromethyl)phenyl]sulfanyl)ethyl]benzamide; Homo sapiens [Lee-Dutra 2010]
- N-[2-([5-[1-[2-hydroxy-3-[4-(2-oxopyrrolidin-1-yl)piperidin-1-yl]propyl]-5-(methylsulfonyl)-4,5,6,7-tetrahydro-1H-pyrazolo[4,3-c]pyridin-3-yl]-2-(trifluoromethyl)phenyl]sulfanyl)ethyl]piperidine-3-carboxamide; Homo sapiens [Lee-Dutra 2010]
- N-[2-[(4-methoxyphenyl)amino]ethyl]-4-methyl-N2-[(3-methylphenyl)carbonyl]-L-leucinamide (IC50: 46 nM); Homo sapiens [Liu 2005]
- N-[2-[(4-methoxyphenyl)amino]ethyl]-4-methyl-Na-[(3-methylphenyl)carbonyl]-L-phenylalaninamide (IC50: 27 nM); Homo sapiens [Liu 2005]
- N-[2-[(4-methoxyphenyl)amino]ethyl]-N2-(3-methylbenzoyl)-L-leucinamide; Homo sapiens [Wiener 2010c]
- N-[2-[(4-methoxyphenyl)amino]ethyl]-N2-[(3-methylphenyl)carbonyl]-L-leucinamide (IC50: 62 nM); Homo sapiens [Liu 2005]
- N-[2-[(4-methoxyphenyl)amino]ethyl]-Na-[(3-methylphenyl)carbonyl]-4-(trifluoromethyl)-L-phenylalaninamide (IC50: 19 nM); Homo sapiens [Liu 2005]
- N-[2-[(4-methoxyphenyl)amino]ethyl]-Na-[(3-methylphenyl)carbonyl]-L-phenylalaninamide (IC50: 29 nM); Homo sapiens [Liu 2005]
- N-[2-[(4-methoxyphenyl)amino]ethyl]-O-methyl-Na-[(3-methylphenyl)carbonyl]-L-tyrosinamide (IC50: 66 nM); Homo sapiens [Liu 2005]
- N-[2-oxo-2-[(2Z)-2-(2-oxo-1,2-dihydro-3H-indol-3-ylidene)hydrazino]ethyl]-2-pyridin-2-yl-1H-benzimidazole-1-carboxamide; Homo sapiens [Markt 2008]
- N-[4-(4-cyano-1H-imidazo[4,5-c]pyridin-6-yl)-2-(trifluoromethyl)phenyl]formamide; Homo sapiens [Cai 2010a]
- N-[4-[(2-chloro-5-[5-(methylsulfonyl)-1-[3-(morpholin-4-yl)propyl]-4,5,6,7-tetrahydro-1H-pyrazolo[4,3-c]pyridin-3-yl]phenyl)ethynyl]benzyl]-1-phenylethanamine; Homo sapiens [Ameriks 2009b]
- N-[4-[(2-chloro-5-[5-(methylsulfonyl)-1-[3-(morpholin-4-yl)propyl]-4,5,6,7-tetrahydro-1H-pyrazolo[4,3-c]pyridin-3-yl]phenyl)ethynyl]benzyl]-2-phenylethanamine; Homo sapiens [Ameriks 2009b]
- N-[4-[(2-chloro-5-[5-(methylsulfonyl)-1-[3-(morpholin-4-yl)propyl]-4,5,6,7-tetrahydro-1H-pyrazolo[4,3-c]pyridin-3-yl]phenyl)ethynyl]benzyl]benzamide; Homo sapiens [Ameriks 2009b]
- N-[4-[(2-chloro-5-[5-(methylsulfonyl)-1-[3-(morpholin-4-yl)propyl]-4,5,6,7-tetrahydro-1H-pyrazolo[4,3-c]pyridin-3-yl]phenyl)ethynyl]benzyl]benzenesulfonamide; Homo sapiens [Ameriks 2009b]
- N-[[(2S)-1-[[(1S)-1-cyano-3-phenylpropyl]amino]-3-cyclohexyl-1-oxopropan-2-yl]carbamoyl]morpholine-4-carboxamide; Homo sapiens [Wiener 2010c]
- N-benzyl-1-[4-[(2-chloro-5-[5-(methylsulfonyl)-1-[3-(morpholin-4-yl)propyl]-4,5,6,7-tetrahydro-1H-pyrazolo[4,3-c]pyridin-3-yl]phenyl)ethynyl]phenyl]-N-methylmethanamine; Homo sapiens [Ameriks 2009b]
- N-benzyl-1-[4-[(2-chloro-5-[5-(methylsulfonyl)-1-[3-(morpholin-4-yl)propyl]-4,5,6,7-tetrahydro-1H-pyrazolo[4,3-c]pyridin-3-yl]phenyl)ethynyl]phenyl]methanamine; Homo sapiens [Ameriks 2009b]
- N-benzyl-2-([5-[5-(methylsulfonyl)-1-[3-[4-(2-oxopyrrolidin-1-yl)piperidin-1-yl]propyl]-4,5,6,7-tetrahydro-1H-pyrazolo[4,3-c]pyridin-3-yl]-2-(trifluoromethyl)phenyl]sulfanyl)acetamide; Homo sapiens [Wiener 2010b]
- N-benzyl-2-cyano-4-[(1-methylpiperidin-4-yl)methoxy]-6-[(spiro[2.5]oct-6-ylmethyl)amino]pyrimidine-5-carboxamide; Homo sapiens [Irie 2008b]
- N-benzyl-2-cyano-4-[(1-methylpiperidin-4-yl)oxy]-6-[(spiro[2.5]oct-6-ylmethyl)amino]pyrimidine-5-carboxamide; Homo sapiens [Irie 2008b]
- N-benzyl-2-cyano-4-[2-(1-methylpiperidin-4-yl)ethoxy]-6-[(spiro[2.5]oct-6-ylmethyl)amino]pyrimidine-5-carboxamide; Homo sapiens [Irie 2008b]
- N-methyl-2-([5-[5-(methylsulfonyl)-1-[3-[4-(2-oxopyrrolidin-1-yl)piperidin-1-yl]propyl]-4,5,6,7-tetrahydro-1H-pyrazolo[4,3-c]pyridin-3-yl]-2-(trifluoromethyl)phenyl]sulfanyl)acetamide; Homo sapiens [Wiener 2010b]
- N-morpholinurea-leucine-homophenylalanine-vinylsulfone-phenyl (i.e. LHVS, specific inhibitor, potency against smooth muscle cell invasion, overview); Homo sapiens [Cheng 2006]
- N-morpholinurea-leucine-homophenylalanine-vinylsulfone-phenyl (specific inhibitor); Homo sapiens, Mus musculus [Wang 2006]
- N-morpholinurea-leucyl-homophenylalanyl-vinylsulfone-phenyl (i.e. LHVS, irreversible inhibition, the inhibitor binds covalently to the active site); Mus musculus [Liu 2004]
- N-morpholinurea-leucyl-homophenylalanyl-vinylsulfone-phenyl (i.e. LHVS, irreversible inhibition, the inhibitor binds covalently to the active site, in vitro and in vivo inhibition); Homo sapiens [Liu 2004]
- N-morpholinurealeucine-homophenylalanine-vinylsulfone-phenyl; Homo sapiens [Costantino 2009]
- N2-(5-chloro-1,3-benzoxazol-2-yl)-3-cyclohexyl-N-[2-[(4-fluorophenyl)amino]ethyl]-L-alaninamide (IC50: 173 nM); Homo sapiens [Tully 2006a]
- N2-(6-chloro-1,3-benzoxazol-2-yl)-3-cyclohexyl-N-[(1S)-1-[(5-fluoro-2,3-dihydro-1H-indol-1-yl)methyl]-3-(methylsulfonyl)propyl]-L-alaninamide (IC50: 21 nM); Homo sapiens [Tully 2006a]
- N2-(6-chloro-1,3-benzoxazol-2-yl)-3-cyclohexyl-N-[(1S)-2-(5-fluoro-2,3-dihydro-1H-indol-1-yl)-1-methylethyl]-L-alaninamide (IC50: 151 nM); Homo sapiens [Tully 2006a]
- N2-(6-chloro-1,3-benzoxazol-2-yl)-3-cyclohexyl-N-[2-[(4-fluorophenyl)amino]ethyl]-L-alaninamide (IC50: 93 nM); Homo sapiens [Tully 2006a]
- N2-(7-chloro-1,3-benzoxazol-2-yl)-3-cyclohexyl-N-(1-methyl-2-[[3-(methylsulfonyl)phenyl]amino]ethyl)-L-alaninamide (IC50: 26 nM); Homo sapiens [Tully 2006a]
- N2-(7-chloro-1,3-benzoxazol-2-yl)-3-cyclohexyl-N-(1-methyl-2-[[4-(methylsulfonyl)phenyl]amino]ethyl)-L-alaninamide (IC50: 11 nM); Homo sapiens [Tully 2006a]
- N2-(7-chloro-1,3-benzoxazol-2-yl)-3-cyclohexyl-N-[(2S)-1-(5-fluoro-3,3-dimethyl-2,3-dihydro-1H-indol-1-yl)propan-2-yl]-L-alaninamide; Homo sapiens [Wiener 2010c]
- N2-(7-chloro-1,3-benzoxazol-2-yl)-3-cyclohexyl-N-[2-(5-fluoro-2,2-dimethyl-2,3-dihydro-1H-indol-1-yl)-1-methylethyl]-L-alaninamide (IC50: 15 nM); Homo sapiens [Tully 2006a]
- N2-(7-chloro-1,3-benzoxazol-2-yl)-3-cyclohexyl-N-[2-(5-fluoro-2,3-dihydro-1H-indol-1-yl)-1-methylethyl]-L-alaninamide (IC50: 15 nM); Homo sapiens [Tully 2006a]
- N2-(7-chloro-1,3-benzoxazol-2-yl)-3-cyclohexyl-N-[2-(5-fluoro-2-oxo-2,3-dihydro-1H-indol-1-yl)-1-methylethyl]-L-alaninamide (IC50: 12.3 nM); Homo sapiens [Tully 2006a]
- N2-(7-chloro-1,3-benzoxazol-2-yl)-3-cyclohexyl-N-[2-(5-fluoro-3,3-dimethyl-2,3-dihydro-1H-indol-1-yl)-1-methylethyl]-L-alaninamide (IC50: 3 nM); Homo sapiens [Tully 2006a]
- N2-(7-chloro-1,3-benzoxazol-2-yl)-3-cyclohexyl-N-[2-[(4-fluorophenyl)amino]ethyl]-L-alaninamide (IC50: 19 nM); Homo sapiens [Tully 2006a]
- N2-(7-chloro-1,3-benzoxazol-2-yl)-3-cyclohexyl-N-[2-[(4-methoxyphenyl)amino]-1-methylethyl]-L-alaninamide (IC50: 1 nM); Homo sapiens [Tully 2006a]
- N2-(biphenyl-3-ylacetyl)-3-cyclohexyl-N-[2-[(4-methoxyphenyl)amino]ethyl]-L-alaninamide (IC50: 2.9 nM); Homo sapiens [Liu 2005]
- N2-(biphenyl-4-ylacetyl)-3-cyclohexyl-N-[2-[(4-methoxyphenyl)amino]ethyl]-L-alaninamide (IC50: 9.1 nM); Homo sapiens [Liu 2005]
- N2-(morpholin-4-ylcarbonyl)-N-[(1E,3S)-5-phenyl-1-(phenylsulfonyl)pent-1-en-3-yl]-L-leucinamide; Homo sapiens [Li 2009]
- N2-1,3-benzoxazol-2-yl-3-cyclohexyl-N-[(1S)-2-(5-fluoro-2,3-dihydro-1H-indol-1-yl)-1-methylethyl]-L-alaninamide (IC50: 26 nM); Homo sapiens [Tully 2006a]
- N2-1,3-benzoxazol-2-yl-3-cyclohexyl-N-[2-(5-fluoro-2,3-dihydro-1H-indol-1-yl)ethyl]-L-alaninamide (IC50: 222 nM); Homo sapiens [Tully 2006a]
- N2-1,3-benzoxazol-2-yl-3-cyclohexyl-N-[2-[(4-fluorophenyl)amino]ethyl]-L-alaninamide (IC50: 94 nM); Homo sapiens [Tully 2006a]
- N2-1,3-benzoxazol-2-yl-3-cyclohexyl-N-[2-[(4-methoxyphenyl)amino]ethyl]-L-alaninamide (IC50: 29 nM); Homo sapiens [Tully 2006a]
- N2-1,3-benzoxazol-2-yl-N-[(1R)-2-(benzyloxy)-1-[(5-fluoro-2,3-dihydro-1H-indol-1-yl)methyl]ethyl]-3-cyclohexyl-L-alaninamide (IC50: 5 nM); Homo sapiens [Tully 2006a]
- N2-[(3'-chlorobiphenyl-4-yl)acetyl]-3-cyclohexyl-N-[2-[(4-methoxyphenyl)amino]ethyl]-L-alaninamide (IC50: 7.4 nM); Homo sapiens [Liu 2005]
- N2-[(5-chloro-1-benzofuran-2-yl)acetyl]-3-cyclohexyl-N-[2-[(4-methoxyphenyl)amino]ethyl]-L-alaninamide (IC50: 9.4 nM); Homo sapiens [Liu 2005]
- N2-[[1-(5-bromopyrimidin-2-yl)piperidin-3-yl]acetyl]-3-cyclohexyl-N-[2-[(4-methoxyphenyl)amino]ethyl]-L-alaninamide (IC50: 49 nM); Homo sapiens [Liu 2005]
- N2-[[1-(5-bromopyrimidin-2-yl)piperidin-4-yl]acetyl]-3-cyclohexyl-N-[2-[(4-methoxyphenyl)amino]ethyl]-L-alaninamide (IC50: 107 nM); Homo sapiens [Liu 2005]
- N2-[[5-(4-chlorophenyl)furan-2-yl]acetyl]-3-cyclohexyl-N-[2-[(4-methoxyphenyl)amino]ethyl]-L-alaninamide (IC50: 7.1 nM); Homo sapiens [Liu 2005]
- N2-benzoyl-N1-(cyanomethyl)-L-leucinamide (IC50: 41 nM); Homo sapiens [Robichaud 2003]
- Na-(morpholin-4-ylcarbonyl)-N-(2-[[4-(trifluoromethoxy)phenyl]amino]ethyl)-L-phenylalaninamide; Rattus norvegicus [Tully 2006c]
- NEM (1 mM, complete inhibition); Rattus norvegicus [Petanceska 1992]
- o-aminobenzoic acid-Leu-Phe-Glu-Lys-Gln-N-(2,4-dinitrophenyl)ethylendiamine; Homo sapiens [Coppini 2010]
- o-aminobenzoic acid-Val-Leu-Phe-Glu-Lys-Gln-N-(2,4-dinitrophenyl)ethylendiamine; Homo sapiens [Coppini 2010]
- p-chloromercuriphenylsulfonic acid (1 mM, 96% inhibition); Rattus norvegicus [Petanceska 1992]
- p41 fragment; Homo sapiens [Novinec 2007]
- paecilopeptin (i.e. acetyl-Leu-Val-CHO, IC50: 21 nM); Homo sapiens [Shindo 2002]
- Peptidyl(acyloxy)methyl ketones extremely potent inactivator; Homo sapiens [Brömme 1994]
- propeptide1-98 of chimeric cathepsin S; Homo sapiens [Guo 2000]
- RO5461111; Homo sapiens [Kumar Vr 2016]
- RO5461111 (inhibits Cat-S activity and reduces podocyte loss, proteinuria, glomerulosclerosis, and renal inflammation in T2D db/db mice); Mus musculus [Kumar Vr 2016]
- squamous cell carcinoma antigen 1 (99% inhibition at 1 mM, interacts with cathespin S at 1:1 stoichiometry, t1/2 of the cathepsin-squamous cell carcinoma antigen 1 complex is above 1155 min); Homo sapiens [Schick 1998]
- Stefin A; Homo sapiens [Novinec 2007]
- Stefin A human stefin A; Bos taurus [Leonardi 1996]
- Stefin B bovine stefin B, competitive; Bos taurus [Turk 1994]
- Stefin B human and bovine stefin B; Bos taurus [Leonardi 1996]
- synthesis and inhibitory effects of diverse arylaminoethyl carbamate inhibitors possessing a substrate peptidomimetic scaffold, structue-activity relationship, pharmacokinetics, overview; Rattus norvegicus [Tully 2006b]
- tert-butyl (3S)-3-[[N-(6-chloro-1,3-benzoxazol-2-yl)-3-cyclohexyl-L-alanyl]amino]-4-(5-fluoro-2,3-dihydro-1H-indol-1-yl)butanoate (IC50: 730 nM); Homo sapiens [Tully 2006a]
- tert-butyl 1'-[(2S)-3-[3-[4-chloro-3-[(4-chlorophenyl)ethynyl]phenyl]-5-(methylsulfonyl)-4,5,6,7-tetrahydro-1H-pyrazolo[4,3-c]pyridin-1-yl]-2-hydroxypropyl]-4,4'-bipiperidine-1-carboxylate; Homo sapiens [Ameriks 2009b]
- tert-butyl 4-[3'-[1-[[(cyanomethyl)amino]carbonyl]-3-methylbutyl]-1,1'-biphenyl-4-yl]piperazine-1-carboxylate (IC50: 1298 nM); Homo sapiens [Robichaud 2003]

References:
[Schick 1998] Schick, C.; Pemberton, P.A.; Shi, G.P.; Kamachi, Y.; Cataltepe, S.; Bartuski, A.J.; Gornstein, E.R.; Brömme, D.; Chapman, H.A.; Silverman, G.A. Cross-class inhibition of the cysteine proteinases cathepsins K, L, and S by the serpin squamous cell carcinoma antigen I: a kinetic analysis (1998), Biochemistry, 37, 5258-5266.
[Marquis 2001] Marquis, R.W.; Ru, Y.; LoCastro, S.M.; Zeng, J.; et al. Azepanone-based Inhibitors of human and rat cathepsin K (2001), J. Med. Chem., 44, 1380-1395.
[Guo 2000] Guo, Y.L.; Kurz, U.; Schultz, J.E.; Lim, C.C.; Wiederanders, B.; Schilling, K. The a 1/2 helical backbone of the prodomains defines the intrinsic inhibitory specificity in the cathepsin L-like cysteine protease subfamily (2000), FEBS Lett., 469, 203-207.
[Robichaud 2003] Robichaud, J.; Oballa, R.; Prasit, P.; Falgueyret, J.P.; Percival, M.D.; Wesolowski, G.; Rodan, S.B.; Kimmel, D.; Johnson, C.; Bryant, C.; Venkatraman, S.; Setti, E.; Mendonca, R.; Palmer, J.T. A novel class of nonpeptidic biaryl inhibitors of human cathepsin K (2003), J. Med. Chem., 46, 3709-3727.
[Shindo 2002] Shindo, K.; Suzuki, H.; Okuda, T. Paecilopeptin, a new cathepsin S inhibitor produced by Paecilomyces carneus (2002), Biosci. Biotechnol. Biochem., 66, 2444-2448.
[Petanceska 1992] Petanceska, S.; Devi, L. Sequence analysis, tissue distribution, and expression of rat cathepsin S (1992), J. Biol. Chem., 267, 26038-26043.
[Turk 1994] Turk, B.; Colic, A.; Stoka, V.; Turk, V. Kinetics of inhibition of bovine cathepsin S by bovine stefin B (1994), FEBS Lett., 339, 155-159.
[Brömme 1994] Brömme, D.; Smith, R.A.; Coles, P.J.; Kirschke, H.; Storer, A.C.; Krantz, A. Potent inactivation of cathepsins S and L by peptidyl (acyloxy)methyl ketones (1994), Biol. Chem. Hoppe-Seyler, 375, 343-347.
[Leonardi 1996] Leonardi, A.; Turk, B.; Turk, V. Inhibition of bovine cathepsins L and S by stefins and cystatins (1996), Biol. Chem. Hoppe-Seyler, 377, 319-321.
[Cheng 2006] Cheng, X.W.; Kuzuya, M.; Nakamura, K.; Di, Q.; Liu, Z.; Sasaki, T.; Kanda, S.; Jin, H.; Shi, G.P.; Murohara, T.; Yokota, M.; Iguchi, A. Localization of cysteine protease, cathepsin S, to the surface of vascular smooth muscle cells by association with integrin alphanubeta3 (2006), Am. J. Pathol., 168, 685-694.
[Liu 2005] Liu, H.; Tully, D.C.; Epple, R.; Bursulaya, B.; Li, J.; Harris, J.L.; Williams, J.A.; Russo, R.; Tumanut, C.; Roberts, M.J.; Alper, P.B.; He, Y.; Karanewsky, D.S. Design and synthesis of arylaminoethyl amides as noncovalent inhibitors of cathepsin S. Part 1 (2005), Bioorg. Med. Chem. Lett., 15, 4979-4984.
[Tully 2006a] Tully, D.C.; Liu, H.; Alper, P.B.; Chatterjee, A.K.; Epple, R.; Roberts, M.J.; Williams, J.A.; Nguyen, K.T.; Woodmansee, D.H.; Tumanut, C.; Li, J.; Spraggon, G.; Chang, J.; Tuntland, T.; Harris, J.L.; Karanewsky, D.S. Synthesis and evaluation of arylaminoethyl amides as noncovalent inhibitors of cathepsin S. Part 3: heterocyclic P3 (2006), Bioorg. Med. Chem. Lett., 16, 1975-1980.
[Tully 2006b] Tully, D.C.; Liu, H.; Chatterjee, A.K.; Alper, P.B.; Williams, J.A.; Roberts, M.J.; Mutnick, D.; Woodmansee, D.H.; Hollenbeck, T.; Gordon, P.; Chang, J.; Tuntland, T.; Tumanut, C.; Li, J.; Harris, J.L.; Karanewsky, D.S. Arylaminoethyl carbamates as a novel series of potent and selective cathepsin S inhibitors (2006), Bioorg. Med. Chem. Lett., 16, 5107-5111.
[Liu 2004] Liu, W.; Spero, D.M. Cysteine protease cathepsin S as a key step in antigen presentation (2004), Drug News Perspect., 17, 357-363.
[Wang 2006] Wang, B.; Sun, J.; Kitamoto, S.; Yang, M.; Grubb, A.; Chapman, H.A.; Kalluri, R.; Shi, G.P. Cathepsin S controls angiogenesis and tumor growth via matrix-derived angiogenic factors (2006), J. Biol. Chem., 281, 6020-6029.
[Tully 2006c] Tully, D.C.; Liu, H.; Chatterjee, A.K.; Alper, P.B.; Epple, R.; Williams, J.A.; Roberts, M.J.; Woodmansee, D.H.; Masick, B.T.; Tumanut, C.; Li, J.; Spraggon, G.; Hornsby, M.; Chang, J.; Tuntland, T.; Hollenbeck, T.; Gordon, P.; Harris, J.L.; Karanewsky, D.S. Synthesis and SAR of arylaminoethyl amides as noncovalent inhibitors of cathepsin S: P3 cyclic ethers (2006), Bioorg. Med. Chem. Lett., 16, 5112-5117.
[Novinec 2007] Novinec, M.; Grass, R.N.; Stark, W.J.; Turk, V.; Baici, A.; Lenarcic, B. Interaction between human cathepsins K, L, and S and elastins: mechanism of elastinolysis and inhibition by macromolecular inhibitors (2007), J. Biol. Chem., 282, 7893-7902.
[Patterson 2006] Patterson, A.W.; Wood, W.J.; Hornsby, M.; Lesley, S.; Spraggon, G.; Ellman, J.A. Identification of selective, nonpeptidic nitrile inhibitors of cathepsin S using the substrate activity screening method (2006), J. Med. Chem., 49, 6298-6307.
[Clark 2007] Clark, A.K.; Yip, P.K.; Grist, J.; Gentry, C.; Staniland, A.A.; Marchand, F.; Dehvari, M.; Wotherspoon, G.; Winter, J.; Ullah, J.; Bevan, S.; Malcangio, M. Inhibition of spinal microglial cathepsin S for the reversal of neuropathic pain (2007), Proc. Natl. Acad. Sci. USA, 104, 10655-10660.
[Irie 2008a] Irie, O.; Ehara, T.; Iwasaki, A.; Yokokawa, F.; Sakaki, J.; Hirao, H.; Kanazawa, T.; Teno, N.; Horiuchi, M.; Umemura, I.; Gunji, H.; Masuya, K.; Hitomi, Y.; Iwasaki, G.; Nonomura, K.; Tanabe, K.; Fukaya, H.; Kosaka, T.; Snell, C.R.; Hallett, A. Discovery of selective and nonpeptidic cathepsin S inhibitors (2008), Bioorg. Med. Chem. Lett., 18, 3959-3962.
[Irie 2008b] Irie, O.; Yokokawa, F.; Ehara, T.; Iwasaki, A.; Iwaki, Y.; Hitomi, Y.; Konishi, K.; Kishida, M.; Toyao, A.; Masuya, K.; Gunji, H.; Sakaki, J.; Iwasaki, G.; Hirao, H.; Kanazawa, T.; Tanabe, K.; Kosaka, T.; Hart, T.W.; Hallett, A. 4-Amino-2-cyanopyrimidines: novel scaffold for nonpeptidic cathepsin S inhibitors (2008), Bioorg. Med. Chem. Lett., 18, 4642-4646.
[Markt 2008] Markt, P.; McGoohan, C.; Walker, B.; Kirchmair, J.; Feldmann, C.; De Martino, G.; Spitzer, G.; Distinto, S.; Schuster, D.; Wolber, G.; Laggner, C.; Langer, T. Discovery of novel cathepsin S inhibitors by pharmacophore-based virtual high-throughput screening (2008), J. Chem. Inf. Model., 48, 1693-1705.
[Coppini 2010] Coppini, L.P.; Barros, N.M.; Oliveira, M.; Hirata, I.Y.; Alves, M.F.; Paschoalin, T.; Assis, D.M.; Juliano, M.A.; Puzer, L.; Broemme, D.; Carmona, A.K. Plasminogen hydrolysis by cathepsin S and identification of derived peptides as selective substrate for cathepsin V and cathepsin L inhibitor (2010), Biol. Chem., 391, 561-570.
[Ameriks 2009b] Ameriks, M.K.; Cai, H.; Edwards, J.P.; Gebauer, D.; Gleason, E.; Gu, Y.; Karlsson, L.; Nguyen, S.; Sun, S.; Thurmond, R.L.; Zhu, J. Pyrazole-based arylalkyne cathepsin S inhibitors. Part II: optimization of cellular potency (2009), Bioorg. Med. Chem. Lett., 19, 6135-6139.
[Lee-Dutra 2010] Lee-Dutra, A.; Wiener, D.K.; Arienti, K.L.; Liu, J.; Mani, N.; Ameriks, M.K.; Axe, F.U.; Gebauer, D.; Desai, P.J.; Nguyen, S.; Randal, M.; Thurmond, R.L.; Sun, S.; Karlsson, L.; Edwards, J.P.; Jones, T.K.; Grice, C.A. Discovery and SAR of novel pyrazole-based thioethers as cathepsin S inhibitors: part 1 (2010), Bioorg. Med. Chem. Lett., 20, 2370-2374.
[Wiener 2010b] Wiener, D.K.; Lee-Dutra, A.; Bembenek, S.; Nguyen, S.; Thurmond, R.L.; Sun, S.; Karlsson, L.; Grice, C.A.; Jones, T.K.; Edwards, J.P. Thioether acetamides as P3 binding elements for tetrahydropyrido-pyrazole cathepsin S inhibitors (2010), Bioorg. Med. Chem. Lett., 20, 2379-2382.
[Li 2009] Li, J.; Petrassi, H.; Tumanut, C.; Masick, B.; Trussell, C.; Harris, J. Substrate optimization for monitoring cathepsin C activity in live cells (2009), Bioorg. Med. Chem., 17, 1064-1070.
[Wiener 2010c] Wiener, J.J.; Sun, S.; Thurmond, R.L. Recent advances in the design of cathepsin S inhibitors (2010), Curr. Top. Med. Chem., 10, 717-732.
[Costantino 2009] Costantino, C.M.; Ploegh, H.L.; Hafler, D.A. Cathepsin S regulates class II MHC processing in human CD4+ HLA-DR+ T cells (2009), J. Immunol., 183, 945-952.
[Chen 2010] Chen, J.C.; Uang, B.J.; Lyu, P.C.; Chang, J.Y.; Liu, K.J.; Kuo, C.C.; Hsieh, H.P.; Wang, H.C.; Cheng, C.S.; Chang, Y.H.; Chang, M.D.; Chang, W.S.; Lin, C.C. Design and synthesis of alpha-ketoamides as cathepsin S inhibitors with potential applications against tumor invasion and angiogenesis (2010), J. Med. Chem., 53, 4545-4549.
[Clark 2009] Clark, A.K.; Yip, P.K.; Malcangio, M. The liberation of fractalkine in the dorsal horn requires microglial cathepsin S (2009), J. Neurosci., 29, 6945-6954.
[Lorenz 2010] Lorenz, J.C.; Busacca, C.A.; Feng, X.; Grinberg, N.; Haddad, N.; Johnson, J.; Kapadia, S.; Lee, H.; Saha, A.; Sarvestani, M.; Spinelli, E.M.; Varsolona, R.; Wei, X.; Zeng, X.; Senanayake, C.H. Large-scale asymmetric synthesis of a cathepsin S inhibitor (2010), J. Org. Chem., 75, 1155-1161.
[Cai 2010a] Cai, J.; Baugh, M.; Black, D.; Long, C.; Jonathan Bennett, D.; Dempster, M.; Fradera, X.; Gillespie, J.; Andrews, F.; Boucharens, S.; Bruin, J.; Cameron, K.S.; Cumming, I.; Hamilton, W.; Jones, P.S.; Kaptein, A.; Kinghorn, E.; Maidment, M.; Martin, I.; Mitchell, A.; Rankovic, Z.; Robinson, J.; Scullion, P.; Uitdehaag, J.C.; Vink, P.; Westwood, P.; van Zeeland, M.; van Berkom, L.; Bastiani, M.; Meulemans, T. 6-Phenyl-1H-imidazo[4,5-c]pyridine-4-carbonitrile as cathepsin S inhibitors (2010), Bioorg. Med. Chem. Lett., 20, 4350-4354.
[Thakur 2014] Thakur, P.K.; Kumar, M.; Kumar, J.; Gantasala, N.P.; Rao, U. Structural and functional analysis of cathepsin S of Heterodera spp: a promising candidate for its control (2014), Indian J. Exp. Biol., 52, 223-231.
[Kumar Vr 2016] Kumar Vr, S.; Darisipudi, M.N.; Steiger, S.; Devarapu, S.K.; Tato, M.; Kukarni, O.P.; Mulay, S.R.; Thomasova, D.; Popper, B.; Demleitner, J.; Zuchtriegel, G.; Reichel, C.; Cohen, C.D.; Lindenmeyer, M.T.; Liapis, H.; Moll, S.; Reid, E.; Stitt, A.W.; Schott, B.; Gruner, S.; Haap, W.; Ebeling, M.; Hartmann, G. Cathepsin S cleavage of protease-activated receptor-2 on endothelial cells promotes microvascular diabetes complications (2016), J. Am. Soc. Nephrol., 27, 1635-1649 .